CCM2 (Homo sapiens): relations recorded in Comparative Toxicogenomics Database

CCM2 is affected by 2-palmitoylglycerol [PMID 37199045]; FR900359 [PMID 37730182]; N(alpha)-methyl-L-tryptophan [PMID 31054353]; aflatoxin B1 [PMID 27153756]; all-trans-retinoic acid [PMID 23724009, 33167477]; aristolochic acid A [PMID 33212167]; benzo[a]pyrene [PMID 27901495, 30453624]; cadmium atom [PMID 35301059]; caffeine [PMID 35688186]; copper(II) sulfate [PMID 19549813]; doxorubicin [PMID 29803840]; hydralazine [PMID 17183730]; nickel atom [PMID 23195993]; sodium arsenite [PMID 34032870]; sunitinib [PMID 31533062]; valproic acid [PMID 17183730].